Tryptophan metabolism in Komagataella pastoris
Subsystem of Irani2015 - Genome-scale metabolic model of P.pastoris N-glycosylation (BioModels BIOMD0000001096), a genome-scale metabolic model of Komagataella pastoris. It holds 19 reactions and 11 genes.

- Indole_C8H7N <=> Indole-3-acetate_C10H9NO2 in the cytosol. Transferases, no gene assigned.
- L-Serine_C3H7NO3 + Indole_C8H7N => H2O_H2O + L-Tryptophan_C11H12N2O2 in the cytosol. L-serine hydro-lyase (adding indole; L-tryptophan-forming), encoded by (PAS_chr3_0634) or (PAS_chr2-1_0679).
- Oxygen_O2 + L-Tryptophan_C11H12N2O2 => L-Formylkynurenine_C11H12N2O4 in the cytosol. L-tryptophan:oxygen 2,3-oxidoreductase (decyclizing), encoded by PAS_chr1-4_0083.
- H2O_H2O + L-Formylkynurenine_C11H12N2O4 => Formate_CH2O2 + L-Kynurenine_C10H12N2O3 in the cytosol. N-Formyl-L-kynurenine amidohydrolase, no gene assigned.
- H+_H + NADPH_C21H30N7O17P3 + Oxygen_O2 + L-Kynurenine_C10H12N2O3 => H2O_H2O + NADP+_C21H28N7O17P3 + 3-Hydroxy-L-kynurenine_C10H12N2O4 in the cytosol. L-Kynurenine,NADPH:oxygen oxidoreductase (3-hydroxylating), encoded by PAS_chr4_0830.
- H2O_H2O + 3-Hydroxy-L-kynurenine_C10H12N2O4 => L-Alanine_C3H7NO2 + 3-Hydroxyanthranilate_C7H7NO3 in the cytosol. 3-Hydroxy-L-kynurenine hydrolase, encoded by PAS_chr3_1194.
- Oxygen_O2 + 3-Hydroxyanthranilate_C7H7NO3 => 2-Amino-3-carboxymuconate semialdehyde_C7H7NO5 in the cytosol. 3-Hydroxyanthranilate:oxygen 3,4-oxidoreductase (decyclizing), encoded by PAS_chr2-2_0311.
- 2-Amino-3-carboxymuconate semialdehyde_C7H7NO5 => CO2_CO2 + 2-Aminomuconate semialdehyde_C6H7NO3 in the cytosol. 2-Amino-3-carboxymuconate semialdehyde carboxy-lyase, no gene assigned.
- H2O_H2O + NAD+_C21H27N7O14P2 + 2-Aminomuconate semialdehyde_C6H7NO3 => NADH_C21H29N7O14P2 + H+_H + 2-Aminomuconate_C6H7NO4 in the cytosol. 2-Aminomuconate semialdehyde:NAD+ 6-oxidoreductase, no gene assigned.
- H2O_H2O + NADH_C21H29N7O14P2 + H+_H + 2-Aminomuconate_C6H7NO4 => NAD+_C21H27N7O14P2 + NH3_H3N + 2-Oxoadipate_C6H8O5 in the cytosol. Acting on the CH-NH group of donors, no gene assigned.
- H2O_H2O + NAD+_C21H27N7O14P2 + 5-Hydroxyindoleacetaldehyde_C10H9NO2 => NADH_C21H29N7O14P2 + H+_H + 5-Hydroxyindoleacetate_C10H9NO3 in the cytosol. 5-Hydroxyindoleacetaldehyde:NAD+ oxidoreductase, no gene assigned.
- H2O_H2O + Oxygen_O2 + 5-Hydroxyindoleacetaldehyde_C10H9NO2 => H2O2_H2O2 + 5-Hydroxyindoleacetate_C10H9NO3 in the cytosol. 5-hydroxyindoleacetaldehyde:oxygen oxidoreductase, no gene assigned.
- H2O_H2O + Formylanthranilate_C8H7NO3 => Formate_CH2O2 + Anthranilate_C7H7NO2 in the cytosol. N-Formylanthranilate amidohydrolase, no gene assigned.
- H2O_H2O + (Indol-3-yl)acetamide_C10H10N2O => NH3_H3N + Indole-3-acetate_C10H9NO2 in the cytosol. Indole-3-acetamide amidohydrolase, encoded by PAS_chr3_0283.
- 2 H2O_H2O + 3-Indoleacetonitrile_C10H8N2 => NH3_H3N + Indole-3-acetate_C10H9NO2 in the cytosol. gamma-Amino-gamma-cyanobutanoate aminohydrolase, encoded by (PAS_chr2-1_0037) or (PAS_chr3_0743) or (PAS_chr2-2_0070).
- H2O_H2O + L-Kynurenine_C10H12N2O3 => L-Alanine_C3H7NO2 + Anthranilate_C7H7NO2 in the cytosol. L-Kynurenine hydrolase, encoded by PAS_chr3_1194.
- H2O_H2O + L-Formylkynurenine_C11H12N2O4 => L-Alanine_C3H7NO2 + Formylanthranilate_C8H7NO3 in the cytosol. Formylkynurenine hydrolase, encoded by PAS_chr3_1194.
- 2-Oxoglutarate_C5H6O5 + L-Kynurenine_C10H12N2O3 => L-Glutamate_C5H9NO4 + 4-(2-Aminophenyl)-2,4-dioxobutanoate_C10H9NO4 in the cytosol. L-Kynurenine:2-oxoglutarate aminotransferase, encoded by PAS_chr3_1132.
- Oxygen_O2 + L-Tryptophan_C11H12N2O2 => H2O_H2O + CO2_CO2 + (Indol-3-yl)acetamide_C10H10N2O in the cytosol. L-tryptophan:oxygen 2-oxidoreductase (decarboxylating), no gene assigned.

Genes: PAS_chr1-4_0083, PAS_chr2-2_0311, PAS_chr4_0830, PAS_chr3_1132, PAS_chr3_0283, PAS_chr2-1_0037, PAS_chr3_0743, PAS_chr2-2_0070, PAS_chr3_1194, PAS_chr3_0634, PAS_chr2-1_0679